A KEGG ortholog group

Pathways
* RNA degradation (map03018)

Diseases
* Tricho-hepato-enteric syndrome (H01805)

Functional classification
* KEGG Orthology (KO) > Brite Hierarchies > Protein families: genetic information processing > Messenger RNA biogenesis
* Enzymes > 5. Isomerases > 5.6  Isomerases altering macromolecular conformation > 5.6.2  Enzymes altering nucleic acid conformation > 5.6.2.6  RNA 3'-5' helicase
* Messenger RNA biogenesis > Eukaryotic type > mRNA surveillance and transport factors > Transport factors > eIF4F and regulatory proteins
* Messenger RNA biogenesis > Eukaryotic type > mRNA degradation factors > 3'-5' decay > Ski complex

This ortholog is antiviral helicase SKI2.
KEGG ortholog K12599
Symbol: SKI2, SKIV2L
EC: 5.6.2.6

Genes in model organisms
* Homo sapiens (human): SKIC2
* Mus musculus (house mouse): Skic2
* Drosophila melanogaster (fruit fly): tst
* Caenorhabditis elegans (nematode): skih-2
* Saccharomyces cerevisiae (budding yeast): SKI2
* Arabidopsis thaliana (thale cress): AT3G46960
* Rattus norvegicus (rat): Skic2
* Danio rerio (zebrafish): skic2
* Schizosaccharomyces pombe (fission yeast): ski2
* Oryza sativa japonica (Japanese rice): 4328375

Cross-references
* COG: COG0513
* GO: 0034458

References
* van Hoof A et al. Yeast exosome mutants accumulate 3'-extended polyadenylated forms of U4 small nuclear RNA and small nucleolar RNAs. Mol Cell Biol 20:441-52 (2000) doi:10.1128/MCB.20.2.441-452.2000
